MNXR133112: glucuronosyltransferase

Reaction: UDP (MNXM1102128) + Buprenorphine O-glucuronide (MNXM167345) = UDP-alpha-D-glucuronate (MNXM1104890) + buprenorphine (MNXM736291)
Not balanced or not checked.
Compounds:
- UDP (MNXM1102128; chebi:58223), C9H11N2O12P2, charge -3, SMILES O=C1C=CN([C@@H]2O[C@H](COP(=O)([O-])OP(=O)([O-])[O-])[C@@H](O)[C@H]2O)C(=O)N1
- Buprenorphine O-glucuronide (MNXM167345; sabiorkM:21053)
- UDP-alpha-D-glucuronate (MNXM1104890; chebi:58052), C15H19N2O18P2, charge -3, SMILES O=C1C=CN([C@@H]2O[C@H](COP(=O)([O-])OP(=O)([O-])O[C@H]3O[C@H](C(=O)[O-])[C@@H](O)[C@H](O)[C@H]3O)[C@@H](O)[C@H]2O)C(=O)N1
- buprenorphine (MNXM736291; chebi:3216), C29H41NO4, charge 0, SMILES CO[C@]12CC[C@@]3(C[C@@H]1[C@](C)(O)C(C)(C)C)[C@H]1CC4=CC=C(O)C5=C4[C@@]3(CCN1CC1CC1)[C@H]2O5
EC numbers: 2.4.1.17 (glucuronosyltransferase)

The same reaction in each source database:
- SABIO-RK 6997: UDPglucuronate + Buprenorphine = UDP + Buprenorphine O-glucuronide
